Relations of Homo sapiens LRRTM4 in Comparative Toxicogenomics Database, through Pathway Commons
Gene-to-gene relations here were derived automatically, often by joining two papers through a shared chemical. They need not mean that one gene acts on the other.

LRRTM4 has its expression controlled by NOG [PMID 27188386].
LRRTM4 is affected by CGP 52608 [PMID 28238834]; acrylamide [PMID 32763439]; all-trans-retinoic acid [PMID 21934132]; benzo[a]pyrene [PMID 27901495]; bis(2-ethylhexyl) phthalate [PMID 31163220]; bisphenol A [PMID 31601247]; cadmium atom [PMID 24376830, 35301059]; dorsomorphin [PMID 27188386]; fulvestrant [PMID 31601247]; hydroquinone O-beta-D-glucopyranoside [PMID 17103032]; methylmercury chloride [PMID 28001369]; p-chloromercuribenzoic acid [PMID 26272509, 27188386]; phenylmercury acetate [PMID 26272509, 27188386]; temozolomide [PMID 31758290]; trichostatin A [PMID 26272509, 27188386]; urethane [PMID 28818685]; valproic acid [PMID 17292431, 17963808, 23179753, 25979313, 27188386, 28001369].
LRRTM4 is in a complex with RORA.